Ndp mouse PMID:30478038
Organism: Mus musculus
Type: Gene Ontology causal activity model
Gene products: Fzd4, Ndp, Tspan12, Wnt7a

Activities:
1. activity of Wnt7a [genetic interaction: PMID 30478038]
   is causally upstream of or within establishment of blood-brain barrier [genetic interaction: PMID 30478038]
2. activity of Ndp [genetic interaction: PMID 30478038]
   is causally upstream of or within establishment of blood-brain barrier [genetic interaction: PMID 30478038]
3. activity of Fzd4 [genetic interaction: PMID 30478038]
   is causally upstream of or within establishment of blood-brain barrier [genetic interaction: PMID 30478038]
4. activity of Wnt7a [direct assay: PMID 30478038]
   occurs in: Bergmann glial cell [PMID 30478038]
5. activity of Tspan12 [mutant phenotype: PMID 30478038]
   is causally upstream of or within maintenance of blood-brain barrier [mutant phenotype: PMID 30478038]
6. activity of Tspan12 [mutant phenotype: PMID 30478038]
   is causally upstream of or within Norrin signaling pathway [mutant phenotype: PMID 30478038]
Other statements:
- Wnt7a
- establishment of blood-brain barrier
- molecular_function